Curated chemical-gene interactions, Comparative Toxicogenomics Database
Organism: Homo sapiens

The compound affects the activity of protein:
- KCNH2 (PMID 15842772)

Compound: ginsenoside Rf (MeSH C055328)
